S-inosyl-L-homocysteine hydrolase (inosine-forming)
KEGG reaction R12588

Equation
S-Inosyl-L-homocysteine + H2O <=> Inosine + L-Homocysteine

Compounds
- H2O (C00001, H2O)
- L-Homocysteine (C00155, C4H9NO2S)
- Inosine (C00294, C10H12N4O5)
- S-Inosyl-L-homocysteine (C03431, C14H19N5O6S)

Pathways
- Cysteine and methionine metabolism (map00270)
- Metabolic pathways (map01100)

Enzymes
- S-inosyl-L-homocysteine hydrolase (EC 3.13.1.9)

Orthologs
- S-inosyl-L-homocysteine hydrolase (K01566)
